CellML model, repository ModelEngineering/ExplorerSB: Comparison of simulated and measured calcium sparks in intact skeletal muscle fibers of the frog

Publication: PMID 12198091

This CellML model runs in OpenCell and COR and the units are consistent. There are no simple figures of concentration against time in the publication to compare the CellML model simulation output against.
ABSTRACT: Calcium sparks in frog intact skeletal muscle fibers were modeled as stereotypical events that arise from a constant efflux of Ca(2+) from a point source for a fixed period of time (e.g., 2.5 pA of Ca(2+) current for 4.6 ms; 18 degrees C). The model calculates the local changes in the concentrations of free Ca(2+) and of Ca(2+) bound to the major intrinsic myoplasmic Ca(2+) buffers (troponin, ATP, parvalbumin, and the SR Ca(2+) pump) and to the Ca(2+) indicator (fluo-3). A distinctive feature of the model is the inclusion of a binding reaction between fluo-3 and myoplasmic proteins, a process that strongly affects fluo-3's Ca(2+)-reaction kinetics, its apparent diffusion constant, and hence the morphology of sparks. DeltaF/F (the change in fluo-3's fluorescence divided by its resting fluorescence) was estimated from the calculated changes in fluo-3 convolved with the microscope point-spread function. To facilitate comparisons with measured sparks, noise and other sources of variability were included in a random repetitive fashion to generate a large number of simulated sparks that could be analyzed in the same way as the measured sparks. In the initial simulations, the binding of Ca(2+) to the two regulatory sites on troponin was assumed to follow identical and independent binding reactions. These simulations failed to accurately predict the falling phase of the measured sparks. A second set of simulations, which incorporated the idea of positive cooperativity in the binding of Ca(2+) to troponin, produced reasonable agreement with the measurements. Under the assumption that the single channel Ca(2+) current of a ryanodine receptor (RYR) is 0.5-2 pA, the results suggest that 1-5 active RYRs generate an average Ca(2+) spark in a frog intact muscle fiber.
The original paper reference is cited below:
Comparison of simulated and measured calcium sparks in intact skeletal muscle fibers of the frog, S.M. Baylor, S. Hollingworth and W.K. Chandler, 2002, Journal of General Physiology, 120, 349-368. PubMed ID: 12198091

Component Ca
  values: Ca = 0.05 micromolar
  d(Ca)/dtime = k1_ * CaATP - k1 * Ca * ATP
Component ATP
  values: ATP = 8000 micromolar
  d(ATP)/dtime = k1_ * CaATP - k1 * Ca * ATP
Component CaATP
  values: CaATP = 1 micromolar
  d(CaATP)/dtime = k1 * Ca * ATP - k1_ * CaATP
Component reaction_constants
  values: k1 = 1.566e+07 second order rate constant, k1_ = 34461 first order rate constant